seleno-amino acid detoxification and volatilization II

Organisms with evidence: Brassica juncea, Spartina, Sporobolus alterniflorus
Source: MetaCyc

Reaction steps:
1. S-adenosyl-L-methionine + L-selenomethionine => S-adenosyl-L-homocysteine + Se-methyl-Se-L-methionine (EC 2.1.1.12; RXN-11062)
   enzyme: selenomethionine Se-methyltransferase, gene not recorded
   enzyme: selenomethionine Se-methyltransferase [Arabidopsis thaliana], encoded by MMT
2. Se-methyl-Se-L-methionine + H+ => dimethylselenopropanoate-amine + CO2 (EC 4.1.1.-; RXN-12731)
   no enzyme is linked to this step in the database
3. dimethylselenopropanoate-amine + oxygen + H2O => 3-dimethylselenopropionaldehyde + ammonium + hydrogen peroxide (EC 1.4.3.-; RXN-12732)
   no enzyme is linked to this step in the database
4. 3-dimethylselenopropionaldehyde + an oxidized unknown electron carrier + H2O => dimethylselenoniopropanoate + a reduced unknown electron carrier + H+ (EC 1.2.-.-; RXN-12733)
   no enzyme is linked to this step in the database
5. dimethylselenoniopropanoate => dimethyl selenide + acrylate + H+ (EC 4.4.1.-; RXN-12762)
   no enzyme is linked to this step in the database

Genes (1): MMT

Identifier: PWY-6935
Synonyms: Se volatilization II; Se-compound volatilization II; selenium compound volatilization II; Se-amino acid detoxification and volatilization II; dimethyl selenide biosynthesis II; seleno-amino acid detoxification and volatilization via DMSeP
Pathway class: Seleno-Amino Acid Detoxification
Part of: superpathway of seleno-compound metabolism
Linked pathways: L-selenomethionine -> seleno-amino acid detoxification and volatilization I -> seleno-amino acid biosynthesis (plants)
Expected taxonomic range: Viridiplantae
Expected taxonomic range: Viridiplantae
References: PMID 17445958, 11683552, 16661781, 10759525, 19800657, 12753978, 15005814, 21628258, 17105189, 10889264, 12110581, 16307305, 19309459, 12376649, 15012198, 14748935, 19656903, 19893365, 21913064

Summary:
General Background

Selenium is an essential micronutrient for animals and humans but has not yet been proven to be an essential micronutrient for land plants [PMID 11683552, 16307305]. There is evidence, however, of Chlamydomonas proteins that contains a L-selenocysteine residue suggesting that algal species might also require Se0 [PMID 17105189, 12110581]. The health requirement of Se0 for humans and animals can be met by crops and forage plants that contain selenocompounds. Helianthus annuus among the oilseed crops was shown to be a good source for this micronutrient [PMID 15012198]. In addition, there is evidence that certain seleno-compounds, including seleno-L-methionine, have anti-carcinogenic properties [PMID 14748935].

Despite its importance as a micronutrient, higher concentrations of Se0 are toxic to humans, other animals, and plants largely because transporters and enzymes involved in sulfur and sulfo-compound metabolism can often erroneously substitute Se0 for sulfur and can misincorporate seleno-amino acids into proteins [PMID 21913064, 12753978, 16661781].

In general, plants take up both selenate and selenite from soil. A series of reduction steps converts selenate to selenide / hydrogen selenide and this is assimilated into the seleno-amino acids L-selenocysteine and seleno-L-methionine [PMID 19309459].

In Se accumulator plants, these seleno-amino acids may be modified to create organic seleno-compounds for storage. Seasonal weeds like Silene gallica and Avena sterilis ludoviciana along with perennial weeds like Cirsium arvense employ this strategy and accumulate high amounts of Se0 [PMID 19800657]. Se accumulation can help to protect plants against attacks by prairie dogs, insects, and fungi (see refs in [PMID 21628258]).

Other plants, like Arabidopsis thaliana col generate seleno-compounds as well, but rather than storing them, they transform them into less toxic volatile compounds such as dimethyl selenide (DMSe) that can then be released from the plants [PMID 10759525]. This process is also called phytovolatilization [PMID 19656903].

While these strategies directly benefit the plants that employ them, they can also be put to use for the phytoremediation of seleniferous soils that contain dangerously high amounts of Se0. Numerous insights into endogenous seleno-compound metabolism in plants have been gained through efforts to engineer plants that show improved selenium phytoremediation abilities [PMID 15005814, 19800657, 19893365, 17445958, 10759525].

About This Pathway

To reduce the risk of misincorporating seleno-L-methionine into proteins, this compound can be methylated to form the non-coding seleno-amino acid Se-methyl-Se-L-methionine. Some Se hyperaccumulating plants may sequester this compound.

Both Se-non-accumulators and accumulators may also further metabolize Se-methyl-Se-L-methionine to produce the volatile dimethyl selenide. This could occur in at least two manners. Many plants, such as Arabidopsis, may simply break down Se-methyl-Se-L-methionine in a one-step process that could be based on chemical decomposition or enzyme catalysis [PMID 12376649].

However, as depicted in this pathway, halophytic species likely produce dimethyl selenide through a four-step process that mimics their dimethylsulfoniopropionate (DMSP) biosynthesis pathway. In Brassica juncea the intermediate compound dimethylselenoniopropanoate serves as an excellent precursor for dimethyl selenide production [PMID 10759525]. Moreover, there is evidence that Sporobolus alterniflorus produces dimethylselenoniopropanoate when grown in the presence of elevated levels of selenate, providing further support for this biosynthetic route in planta [Ansede99]. The Spartina enzymes shown to function in DMSP biosynthesis [PMID 10889264] may perform analogous functions in DMSeP production.
